Pathway: methylglyoxal degradation
Organism: Thiobacillus denitrificans (strain ATCC 25259 / T1)

Class: Secondary metabolite metabolism

Sub-pathway: (R)-lactate from methylglyoxal
Step 2 of 2: Hydroxyacylglutathione hydrolase, gene gloB (Tbd_1665), UniProt Q3SIB0, EC 3.1.2.6
  an S-(2-hydroxyacyl)glutathione + H2O = a 2-hydroxy carboxylate + glutathione + H(+) [RHEA:21864]
  Cofactors: Zn(2+)
  Function: Thiolesterase that catalyzes the hydrolysis of S-D-lactoyl-glutathione to form glutathione and D-lactic acid.
  Evidence for the pathway: by sequence model
